iCHOv1: TETRAHYDROBIOPTERIN METABOLISM
Organism: Cricetulus griseus
22 reactions and 6 genes.

reaction | equation | compartment | EC | gene rule | PMID
GTPCI: GTP cyclohydrolase I | GTP + H2O → 2-Amino-4-hydroxy-6-(erythro-1,2,3-trihydroxypropyl)dihydropteridine triphosphate + Formate + H+ | cytosol | 3.5.4.16 | Gch1 | -
PTHPS: 6-pyruvoyltetrahydropterin synthase | 2-Amino-4-hydroxy-6-(erythro-1,2,3-trihydroxypropyl)dihydropteridine triphosphate → 6-Pyruvoyl-5,6,7,8-tetrahydropterin + Inorganic triphosphate | cytosol | 4.2.3.12 | Pts | -
SPR: Sepiapterin reductase | 6-Pyruvoyl-5,6,7,8-tetrahydropterin + 2 H+ + 2 Nicotinamide adenine dinucleotide phosphate - reduced → 2 Nicotinamide adenine dinucleotide phosphate + Tetrahydrobiopterin | cytosol | 1.1.1.153 | Spr | -
r0398: NADPH:6,7-dihydropteridine oxidoreductase Folate biosynthesis EC:1.5.1.34 | 6,7-Dihydrobiopterin + H+ + Nicotinamide adenine dinucleotide phosphate - reduced ⇌ Nicotinamide adenine dinucleotide phosphate + Tetrahydrobiopterin | cytosol | - | - | -
PHETHPTOX: L-Phenylalanine,tetrahydrobiopterin:oxygen oxidoreductase (4-hydroxylating) Phenylalanine, tyrosine and tryptophan biosynthesis EC:1.14.16.1 | O2 + L-Phenylalanine + Tetrahydrobiopterin → 6,7-Dihydrobiopterin + H2O + L-Tyrosine | cytosol | 1.14.16.1, 1.14.16.4 | - | -
DHPR: 6,7-dihydropteridine reductase | 6,7-Dihydrobiopterin + H+ + Nicotinamide adenine dinucleotide - reduced → Nicotinamide adenine dinucleotide + Tetrahydrobiopterin | cytosol | 1.5.1.34 | Qdpr | -
DHPR2: 6,7-dihydropteridine reduction | 5-Methyltetrahydrofolate + 6,7-Dihydrobiopterin → H+ + 5,10-Methylenetetrahydrofolate + Tetrahydrobiopterin | cytosol | - | - | -
r0673: 6-Lactoyl-5,6,7,8-tetrahydropterin:NADP+ 2-oxidoreductase Folate biosynthesis EC:1.1.1.220 | 6-Pyruvoyl-5,6,7,8-tetrahydropterin + H+ + Nicotinamide adenine dinucleotide phosphate - reduced → 6-Lactoyl-5,6,7,8-tetrahydropterin + Nicotinamide adenine dinucleotide phosphate | cytosol | 1.1.1.153, 1.1.1.220 | - | -
r0402: Tetrahydrobiopterin:NADP+ oxidoreductase Folate biosynthesis EC:1.1.1.153 | 6-Lactoyl-5,6,7,8-tetrahydropterin + H+ + Nicotinamide adenine dinucleotide phosphate - reduced → Nicotinamide adenine dinucleotide phosphate + Tetrahydrobiopterin | cytosol | 1.1.1.153 | - | -
r0708: 2-Amino-4-hydroxy-6-(erythro-1,2,3-trihydroxypropyl) dihydropteridine triphosphate 7,8-8,9-dihydrolase Folate biosynthesis EC:3.5.4.16 | 2-Amino-4-hydroxy-6-(erythro-1,2,3-trihydroxypropyl)dihydropteridine triphosphate + H2O + 4 H+ ⇌ 2,5-Diamino-6-(5-triphosphoryl-3,4-trihydroxy-2-oxopentyl)- amino-4-oxopyrimidine | cytosol | 3.5.4.16 | - | -
r0777: GTP 7,8-8,9-dihydrolase Folate biosynthesis EC:3.5.4.16 | 2,5-Diaminopyrimidine nucleoside triphosphate + 4 H+ ⇌ 2,5-Diamino-6-(5-triphosphoryl-3,4-trihydroxy-2-oxopentyl)- amino-4-oxopyrimidine | cytosol | 3.5.4.16 | - | -
GTPCIn: GTP cyclohydrolase I, nuclear | GTP + H2O → 2-Amino-4-hydroxy-6-(erythro-1,2,3-trihydroxypropyl)dihydropteridine triphosphate + Formate + H+ | nucleus | 3.5.4.16 | Gch1 | -
PTHPSn: 6-pyruvoyltetrahydropterin synthase, nuclear | 2-Amino-4-hydroxy-6-(erythro-1,2,3-trihydroxypropyl)dihydropteridine triphosphate → 6-Pyruvoyl-5,6,7,8-tetrahydropterin + Inorganic triphosphate | nucleus | 4.2.3.12 | Pts | -
SPRn: Sepiapterin reductase, nuclear | 6-Pyruvoyl-5,6,7,8-tetrahydropterin + 2 H+ + 2 Nicotinamide adenine dinucleotide phosphate - reduced → 2 Nicotinamide adenine dinucleotide phosphate + Tetrahydrobiopterin | nucleus | 1.1.1.153 | Spr | -
RE0830C: 4A-Hydroxytetrahydrobiopterin Dehydratase | Tetrahydrobiopterin-4a-carbinolamine ⇌ 7,8-Dihydrobiopterin + H2O | cytosol | - | Pcbd1 or Pcbd2 | -
RE2660C: RE2660 | O2'-4a-cyclic-tetrahydrobiopterin ⇌ 7,8-Dihydrobiopterin | cytosol | - | Pcbd1 or Pcbd2 | -
RE0830N: 4A-Hydroxytetrahydrobiopterin Dehydratase | Tetrahydrobiopterin-4a-carbinolamine ⇌ 7,8-Dihydrobiopterin + H2O | nucleus | - | Pcbd1 or Pcbd2 | -
RE2660N: 4A-Hydroxytetrahydrobiopterin Dehydratase | O2'-4a-cyclic-tetrahydrobiopterin ⇌ 7,8-Dihydrobiopterin | nucleus | - | Pcbd1 or Pcbd2 | -
RE1709N: 4A-Hydroxytetrahydrobiopterin Dehydratase | Tetrahydrobiopterin-4a-carbinolamine ⇌ O2'-4a-cyclic-tetrahydrobiopterin + H2O | nucleus | - | none (spontaneous) | -
RE1709C: 4A-Hydroxytetrahydrobiopterin Dehydratase | Tetrahydrobiopterin-4a-carbinolamine ⇌ O2'-4a-cyclic-tetrahydrobiopterin + H2O | cytosol | - | none (spontaneous) | -
THBPT4ACAMDASE: Tetrahydrobiopterin-4a-carbinolamine dehydratase | Tetrahydrobiopterin-4a-carbinolamine → 6,7-Dihydrobiopterin + H2O | cytosol | - | Pcbd1 or Pcbd2 | -
r0120: GTP 7,8-8,9-dihydrolase Folate biosynthesis EC:3.5.4.16 | GTP + H2O + 4 H+ → Formamidopyrimidine nucleoside triphosphate | cytosol | 3.5.4.16 | - | -

Genes: Qdpr, Gch1, Pts, Pcbd1, Pcbd2, Spr